Candidate Homo sapiens genes, from OCR of the figure and alias matching: AIM2, MTOR, GC, SRC, STAT3

Caption: The main pathways of AIM2 inflammasome‐dependent and ‐independent functions. dsDNA released from pathogens, tumor cells, nuclei, or mitochondria activates AIM2. Left: In the inflammasome‐dependent pathway, AIM2 assembles the AIM2–ASC–caspase‐1 complex, driving IL‐1β/IL‐18 maturation, pyroptosis, NF‐κB activation, and recruitment of immunosuppressive cells, thereby influencing tumor growth and the tumor microenvironment. Right: In the inflammasome‐independent pathway, AIM2 interacts with DNA‐PK, EB1, and multiple signaling cascades (PI3K/AKT, FAK/Src, mTOR/p53, MAPK/STAT3), regulating cytoskeletal remodeling, autophagy, mitochondrial function, proliferation, invasion, and therapy resistance. Together, these pathways highlight AIM2’s context‐dependent roles across cancers
Paper: A Comprehensive Review of AIM2 in Cancer: Functional Roles, Molecular Pathways, and Clinical Relevance. Nuo Wang, et al. J Immunol Res. 2026;2026(NA). PMC13140378, F3
Pathway figure: Main pathways of AIM2 inflammasome‐dependent and ‐independent functions
